Ortholog: rhizoxin biosynthesis, polyketide synthase RhiF
KEGG ortholog K15679
Symbol: rhiF

Functional classification:
KEGG Orthology (KO) > Brite Hierarchies > Protein families: metabolism > Polyketide biosynthesis proteins
Polyketide biosynthesis proteins > Polyketide synthase (PKS) > Modular type I PKS > trans-AT PKS > Rhizoxin hybrid PKS-NRPS

References:
Partida-Martinez LP and Hertweck C. A gene cluster encoding rhizoxin biosynthesis in "Burkholderia rhizoxina", the bacterial endosymbiont of the fungus Rhizopus microsporus. Chembiochem 8:41-5 (2007) doi:10.1002/cbic.200600393
Brendel N et al. A cryptic PKS-NRPS gene locus in the plant commensal Pseudomonas fluorescens Pf-5 codes for the biosynthesis of an antimitotic rhizoxin complex. Org Biomol Chem 5:2211-3 (2007) doi:10.1039/b707762a
Kusebauch B et al. Functionally distinct modules operate two consecutive alpha,beta-->beta,gamma double-bond shifts in the rhizoxin polyketide assembly line. Angew Chem Int Ed Engl 49:1460-4 (2010) doi:10.1002/anie.200905467
Kusebauch B et al. Polyketide-chain branching by an enzymatic Michael addition. Angew Chem Int Ed Engl 48:5001-4 (2009) doi:10.1002/anie.200900277
